# BioQ regulon

Organism: Mycobacterium sp. JLS
Source: RegPrecise 3
Regulator type: Transcription factor
Regulation mode: repressor
Size: 4 genes in 3 operons
Method: comparative genomics reconstruction; positions are relative to the first gene's start codon

Regulated operons:
Operon bioB
  Site: CCTGAACGGTGTTCAAT at -110 (score 5.9)
  bioB (Mjls_3090): biotin synthase
Operon bioF-bioD
  Site: CCTGAACGGTGTTCAAT at -43 (score 5.9)
  bioF (Mjls_3094): 8-amino-7-oxononanoate synthase
  bioD (Mjls_3093): dethiobiotin synthetase
Operon bioQ
  Site: ATTGAACACCGTTCAGG at -30 (score 5.9)
  bioQ (Mjls_3091): biotin repressor, TetR family

Biological process: Biotin biosynthesis
Effector: Biotin
Regulator family: TetR
Regulator locus tag: Mjls_3091
Regulog: BioQ - Actinomycetales
